SEF1 regulon (part 1 of 5)
Candida albicans SC5314, YEASTRACT+

Systematic name: CR_02190C_A
Product: Sef1p
Targets: 5720 genes: 47 with DNA binding evidence, 5720 with expression evidence, 47 with both
Sign: positive means that the factor raises the gene's expression

ChIP (direct evidence; PMID 33933457). Strain SC5314. Condition: SC-LIM medium with BPS (iron depletion). Genes bound (4):
ACO1, FRP1, FTR1, SIT1

ChIP (direct evidence; PMID 21843869). Strain SC5314. Condition: Iron depletion. Genes bound (45):
ACO1, ATM1, C1_10310W_A, C2_01750C_A, C2_04400W_A, C2_06440C_A, C2_08660C_A, MIG2, C3_02210C_A, C3_04840C_A, C3_05250C_A, C3_06560W_A, C3_07070C_A, C4_05160C_A, C6_03820C_A, C6_04550C_A, C6_04560W_A, CAP1, CFL2, CFL5, CR_09100C_A, FCA1, FRE9, FTR1, GCV1,
GDH3, HAP3, HAP43, HGT20, HMX1, IDH1, ISA1, ISU1, NBP35, RBE1, RRD1, SAL6, SAP99, SEF2, SMF12, SNM1, SOD2, SOD4, TRR1, YHM2

RT-PCR - wt vs TF mutant (indirect evidence; PMID 21843869). Strain SC5314. Condition: Murine gastrointestinal tract. Genes positively regulated (4):
CFL1, FET31, FRP1, RBT5

RT-PCR - wt vs TF mutant (indirect evidence; PMID 21843869). Strain SC5314. Condition: Human plasma. Genes positively regulated (4):
CFL1, FET31, FRP1, RBT5

Microarray analysis - wt vs TF mutant (indirect evidence; PMID 21843869). Strain SC5314. Condition: Iron depletion. Genes positively regulated (1):
RBT5

RNA-seq - wt vs TF mutant (indirect evidence; PMID 35107339). Strain SN425. Condition: YPS platted cells 4 days at 25.C. Genes positively regulated (2):
CFL2, FTR1

RNA-seq analysis - WT vs TF Deletion (indirect evidence; PMID 38980069). Strain SC5314. Condition: YPD: Cells were pre-cultured in liquid YPD (2% dextrose, 2% Bacto peptone, 1% yeast extract) rotating at 75 rpm at 30°C overnight. Cells were inoculated into 25 mL of pre-warmed (37°C) YPD at an initial OD600 of 0.2. Cultures were grown for 4 h with vigorous shaking (225 rpm) at 37°C, then harvested by vacuum filtration and immediately frozen at -80°C. Genes positively regulated (26):
C1_03950C_A, C1_04850C_A, C2_10800W_A, C4_03770W_A, SYF1, C4_07020C_A, C6_02620C_A, C7_00770W_A, C7_01390W_A, CFL2, COX17, CR_06580W_A, CR_10830C_A, DLH1, HAP3, HIS1, ISU1, MVB12, RVS162, SAM37, SEF1, SFL1, THI20, WOR1, YOX1,
tS(CAG)1

RNA-seq analysis - WT vs TF Deletion (indirect evidence; PMID 38980069). Strain SC5314. Condition: YPD: Cells were pre-cultured in liquid YPD (2% dextrose, 2% Bacto peptone, 1% yeast extract) rotating at 75 rpm at 30°C overnight. Cells were inoculated into 25 mL of pre-warmed (37°C) YPD at an initial OD600 of 0.2. Cultures were grown for 4 h with vigorous shaking (225 rpm) at 37°C, then harvested by vacuum filtration and immediately frozen at -80°C. Genes negatively regulated (14):
CBP1, CRG1, CTR1, ECE1, FET34, HGT17, HGT6, HPD1, HWP1, ICL1, MNN24, PHO113, PXP2, SAP5

RNA-seq analysis - WT vs TF Deletion (indirect evidence; PMID 38980069). Strain P57055. Condition: BPS: Cells were pre-cultured in liquid YPD (2% dextrose, 2% Bacto peptone, 1% yeast extract) rotating at 75 rpm at 30°C overnight. Cells were inoculated into 25 mL of pre-warmed (37°C) YPD + 500 µM BPS (bathophenanthrolinedisulfonate; iron chelator) at an initial OD600 of 0.2. Cultures were grown for 4 h with vigorous shaking (225 rpm) at 37°C, then harvested by vacuum filtration and immediately frozen at -80°C. Genes positively regulated (1):
tS(AGA)2

Microarray analysis - WT vs TF Deletion (indirect evidence; PMID 21843869). Strain SN250. Condition: Cells were inoculated into YPD (OD600=10⁻⁴), grown overnight, then diluted to OD600 0.01 in low iron media, incubated at 30°C for 5–6 hours, and harvested at OD600 0.5–0.6. Transcription factor gene deletion. Genes positively regulated (1164):
AAF1, AAT1, ABC1, ACE2, ACF2, ACO1, ADAEC, ADR1, AFG1, AGC1, AGP2, AHP1, AKR1, ALG11, ALO1, ALS4, ALS5, ALS9, AMN1, APC1, APE3, APR1, AQY1, ARA1, ARC18,
ARG1, ARG83, ARL3, ARO9, ARP4, ARP8, ASE1, ASF1, ASG1, ASH1, ASK1, ASR1, ASR2, ATG1, ATM1, ATP17, ATP18, ATP4, ATP5, ATP7, ATS1, ATX1, AUR1, AUT7, AXL1,
AXL2, BCR1, BDF1, BEM1, BMT1, BMT3, BMT4, BMT7, BMT9, BNI1, BOI2, BRE1, BRN1, BRO1, BUB1, BUB2, BUD14, BUD2, BUD5, BUR2, C1_00310W_A, C1_00790W_A, KRP1, C1_01080W_A, GAC1,
C1_01250W_A, C1_01360C_A, HOT1, C1_01490W_A, C1_01510W_A, C1_01890C_A, C1_01930W_A, C1_01950C_A, C1_02090C_A, C1_02100W_A, C1_02210W_A, C1_02370C_A, C1_02470W_A, PMP5, C1_02720W_A, C1_02740C_A, C1_02800W_A, C1_02960C_A, C1_02970W_A, C1_03040W_A, TCB3, C1_03120W_A, C1_03150C_A, C1_03400W_A, SIP3,
C1_03460C_A, C1_03830C_A, C1_03960C_A, C1_04180W_A, C1_04340C_A, C1_04350C_A, C1_04470C_A, REC8, C1_04700C_A, C1_04780C_A, C1_04840C_A, C1_04930C_A, C1_04940C_A, C1_05200C_A, C1_05390C_A, C1_05420W_A, C1_05540C_A, C1_05660C_A, C1_05670W_A, RSC9, SKY1, C1_06250W_A, C1_06270W_A, C1_06320W_A, C1_06340W_A,
C1_06410W_A, C1_06480C_A, C1_06630W_A, C1_06700W_A, C1_06760C_A, C1_06820W_A, C1_07010W_A, RTT102, C1_07360W_A, C1_07490C_A, C1_07690C_A, C1_07810C_A, C1_07860W_A, C1_07980C_A, C1_07990C_A, C1_08150C_A, SFH1, C1_08340C_A, C1_08730W_A, C1_08770W_A, C1_08860C_A, C1_09000W_A, C1_09280W_A, C1_09340C_A, C1_09430W_A,
C1_09910C_A, C1_10060C_A, C1_10080W_A, C1_10090C_A, C1_10120C_A, C1_10140C_A, C1_10170W_A, C1_10230C_A, C1_10240C_A, C1_10310W_A, C1_10330C_A, C1_10340W_A, C1_10350C_A, GPC1, C1_10890C_A, C1_11080W_A, C1_11140W_A, C1_11200W_A, C1_11270W_A, C1_11720W_A, C1_11730W_A, C1_11920W_A, C1_11930W_A, C1_11940C_A, CWP419,
C1_12370W_A, C1_12400C_A, C1_12430W_A, C1_12750C_A, C1_12820C_A, C1_12830C_A, C1_12840W_A, C1_12880C_A, C1_13240W_A, C1_13250W_A, C1_13270W_A, CGA1, C1_13380W_A, C1_13690C_A, C1_13810W_A, SMF13, ATG12, C1_14050C_A, C1_14060W_A, RSC8, C1_14320C_A, C1_14350W_A, AEP3, C2_00180C_A, C2_00360C_A,
C2_00630C_A, C2_00690W_A, C2_00740C_A, RSC4, C2_00870W_A, C2_01220W_A, ENT2, C2_01420C_A, C2_01680C_A, C2_01730W_A, C2_01750C_A, C2_01870C_A, C2_01910W_A, C2_01960C_A, C2_02050C_A, C2_02140C_A, ZRT3, C2_02260W_A, C2_02390W_A, C2_02500W_A, SDH8, C2_02670C_A, C2_02800W_A, C2_02920W_A, BNA31,
C2_03020C_A, C2_03110W_A, C2_03170W_A, C2_03210W_A, C2_03340W_A, MNN42, C2_03760C_A, C2_03800C_A, SNF6, C2_04130W_A, C2_04400W_A, C2_04480W_A, C2_04490W_A, C2_04620W_A, C2_04750W_A, C2_05060C_A, C2_05130W_A, C2_05330C_A, C2_05380W_A, C2_05580W_A, C2_05640W_A, C2_05810W_A, C2_06280C_A, C2_06440C_A, C2_06650C_A,
C2_06740W_A, C2_06760C_A, C2_07110C_A, C2_07290W_A, C2_07370W_A, C2_07440C_A, C2_07630C_A, C2_07760W_A, C2_07810W_A, C2_08090W_A, C2_08160C_A, C2_08320C_A, C2_08450W_A, C2_08660C_A, C2_08690C_A, C2_08830W_A, C2_09100C_A, C2_09110C_A, C2_09280C_A, C2_09420W_A, C2_09590C_A, C2_09610W_A, C2_09690C_A, C2_09820W_A, C2_09910C_A,
C2_09960W_A, C2_10070W_A, MET32, C2_10470C_A, C2_10600W_A, C3_00010C_A, C3_00030C_A, C3_00190W_A, C3_00210C_A, C3_00230C_A, C3_00520W_A, C3_00570C_A, C3_00680C_A, C3_00730W_A, EIS1, C3_01020W_A, C3_01100W_A, C3_01130C_A, C3_01140W_A, C3_01150C_A, C3_01210C_A, C3_01220W_A, C3_01260C_A, C3_01280W_A, C3_01440C_A,
C3_01720C_A, PAL1, C3_01940C_A, C3_02080W_A, C3_02140C_A, C3_02360C_A, STH1, YSY6, C3_02630C_A, C3_02710W_A, C3_03160C_A, C3_03230C_A, DNF1, C3_03370C_A, C3_03380W_A, C3_03410C_A, C3_03510C_A, C3_03670W_A, C3_03680W_A, C3_04230W_A, C3_04590W_A, C3_04720C_A, C3_04840C_A, C3_05290C_A, C3_05320W_A,
C3_05360C_A, C3_05430W_A, C3_05680W_A, C3_05800W_A, C3_06110C_A, C3_06140W_A, C3_06150W_A, C3_06440W_A, C3_06520C_A, C3_06550C_A, C3_06560W_A, C3_06670C_A, C3_06710W_A, IML3, C3_06950W_A, C3_07070C_A, C3_07100C_A, C3_07110W_A, C3_07280C_A, C3_07370W_A, C3_07460W_A, EVP1, C3_07540C_A, C3_07650C_A, HIR3,
VMA6, C4_00050W_A, C4_00070C_A, C4_00170W_A, C4_00420C_A, C4_00470C_A, C4_00800W_A, C4_00910C_A, C4_01280C_A, C4_01290W_A, C4_01420W_A, C4_01560C_A, GPI14, C4_02160C_A, C4_02340W_A, C4_02400C_A, C4_02430W_A, C4_02450W_A, C4_02510W_A, C4_02570C_A, C4_02620C_A, C4_02690W_A, C4_02720C_A, C4_02920W_A, C4_03000C_A,
C4_03050C_A, C4_03130W_A, C4_03170W_A, C4_03190W_A, C4_03290W_A, CPD2, AIF1, C4_03710C_A, C4_03810W_A, C4_03850W_A, C4_03860C_A, C4_03990C_A, C4_04190C_A, C4_04200C_A, C4_04230W_A, SAK1, C4_04620C_A, C4_04760C_A, C4_04860W_A, C4_04980W_A, C4_05000W_A, C4_05080C_A, C4_05400C_A, C4_05590W_A, C4_05730W_A,
C4_05790W_A, C4_05810W_A, C4_05970W_A, C4_05980C_A, NUM11, C4_06170C_A, C4_06420W_A, C4_06470W_A, CCJ1, C4_06620C_A, C4_06660W_A, RVB1, C4_07080C_A, BRR2, C4_07260W_A, C5_00100C_A, C5_00330C_A, EIP1, C5_00380W_A, C5_00400C_A, C5_00510W_A, C5_00800C_A, C5_01220W_A, C5_01230C_A, C5_01350W_A,
C5_01410C_A, C5_01430C_A, C5_01440C_A, C5_01470C_A, C5_01560C_A, C5_01930W_A, C5_02450W_A, C5_02560C_A, C5_02620C_A, C5_02640W_A, C5_02680W_A, C5_02780W_A, SPT8, C5_03000C_A, SNU66, C5_03150W_A, C5_03210C_A, C5_03460C_A, C5_03510C_A, C5_03570W_A, C5_03770C_A, C5_03830C_A, C5_03940C_A, C5_03950W_A, CWC25,
C5_04470C_A, C5_04540C_A, C5_04640C_A, C5_04860C_A, C5_04960W_A, C5_05270C_A, C5_05350W_A, RHT1, C6_00240C_A, C6_00250W_A, C6_00290W_A, C6_00310W_A, C6_00400C_A, C6_00800C_A, GPX31, C6_00940C_A, C6_01200W_A, C6_01220C_A, C6_01380C_A, C6_01450C_A, C6_01480W_A, C6_01550C_A, C6_01560W_A, C6_01590W_A, C6_01780C_A,
C6_02160W_A, C6_02210W_A, C6_02300C_A, C6_02310W_A, C6_02330W_A, C6_02480W_A, C6_02490C_A, C6_02760W_A, C6_02930W_A, C6_02940C_A, C6_02990W_A, C6_03040C_A, C6_03050C_A, C6_03290W_A, C6_03360C_A, C6_03370W_A, C6_03380W_A, C6_03800C_A, C6_03820C_A, C6_04120C_A, C6_04140C_A, C6_04150W_A, C6_04340W_A, C6_04420W_A, C6_04480C_A,
C6_04560W_A, C7_00190W_A, C7_00230W_A, C7_00260C_A, C7_00350C_A, C7_00380W_A, C7_00410C_A, C7_00850W_A, GDA100, MSC3, C7_01100C_A, C7_01400C_A, C7_01490W_A, C7_01680C_A, C7_01910C_A, C7_01950W_A, C7_02080W_A, C7_02160W_A, C7_02290W_A, C7_02540W_A, C7_02550C_A, SAP190, C7_03030W_A, C7_03260C_A, C7_03280C_A,
C7_03410C_A, C7_03620C_A, C7_03780C_A, C7_03830C_A, C7_03840W_A, C7_03860W_A, C7_04280C_A, SYF2, CAP1, CAS4, CCC2, CCE1, CCN1, CDC10, CDC14, CDC27, CDC3, CDC39, CDC46, CDC5, CDC53, CDC54, CDC6, CDH1, CDR4,
CEF1, CFL1, CFL11, CFL2, CFL4, CFL5, CGT1, CHC1, CHS1, CHS4, CHS8, CHT1, CHT2, CHT3, CIRT4B, CKA1, CKB2, CLA4, CLB2, CLB4, COG4, COI1, CPA2, CPP1, CPY1,
CRL1, CRZ1, CR_00010C_A, CR_00600C_A, CR_00880W_A, CR_00990W_A, CR_01020C_A, CR_01070W_A, CR_01080W_A, CR_01280C_A, CR_01320C_A, CR_01420W_A, CR_02120C_A, FRK1, CR_02390W_A, CR_02500W_A, CR_02510W_A, CR_02610C_A, CR_02680W_A, CR_02800C_A, CR_03000C_A, CR_03020C_A, CR_03180W_A, CR_03320C_A, CR_03340C_A,
CR_03690W_A, CR_03700C_A, CR_03710C_A, TAF12L, CR_04020C_A, CR_04110W_A, CR_04450C_A, CR_04760C_A, CR_04770C_A, CR_04970C_A, CR_05030W_A, CR_05210W_A, CR_05310W_A, CR_05680C_A, CR_05750W_A, CR_05770W_A, CR_05800C_A, CR_05840W_A, CR_05970C_A, CR_06020W_A, CR_06060W_A, CR_06070W_A, CR_06140W_A, CR_06230W_A, CR_06320C_A,
CR_06380C_A, CR_06450W_A, HRD1, CR_06570C_A, ICE2, SPC97, CR_06780W_A, ORC5, CR_07110C_A, CR_07120C_A, CR_07220C_A, CR_07300W_A, CR_07460C_A, FUN30, CR_07850W_A, CR_07920W_A, CR_08440W_A, SLP3, CR_09050C_A, CR_09140C_A, CR_09190C_A, CR_09410W_A, CR_09440C_A, CR_09490W_A, CR_09510C_A,
CR_09580C_A, CR_09670C_A, CR_10120C_A, CR_10180W_A, CR_10190C_A, CR_10290C_A, CR_10310W_A, CR_10430C_A, CR_10730C_A, CSA1, CSA2, CSC25, CSE4, CSP37, CTA3, CTA7, CTF1, CTF5, CTP1, CUP2, CWC22, CWH43, CYK3, DAD1, DAD3,
DAG7, DAL81, DAM1, DBF2, DCG1, DCW1, DLD2, DOT1, DOT5, DPB2, DPB4, DPM1, DPM2, DPP2, DSE1, DUN1, DUO1, DYN1, EBP7, ECI1, ECM22, ECM331, ECM39, ECM4, ECM42,
EFG1, EHT1, ELA1, ELF1, ENG1, EPL1, ERG3, ERO1, ESA1, ESC4, ESP1, EXO1, EXO84, FAA2, FAB1, FAV2, FCR1, FDH1, FET31, FET34, FET99, FGR22, FGR29, FGR34, FGR41,
FGR50, FGR6-10, FGR6-3, FGR6-4, FHL1, FKH2, FLC1, FLC2, FLU1, FMP27, FMP45, FRE9, FRP1, FRP2, FTH1, FTR1, FTR2, FUM12, FUN31, GAC2, GAL1, GAL10, GAL102, GAL4, GAP4,
GAT1, GCF1, GDB1, GDE1, GDH3, GDS1, GDT1, GEA2, GGA2, GIN1, GIN4, GIS2, GLC3, GLC7, GLK1, GLK4, GLX3, GOR1, GPA2, GPD1, GPH1, GRE3, GSG1, GST2, GSY1,
GUK1, GUT2, GYP2, GYP5, HAL9, HAP2, HAP3, HAP42, HAP43, HAP5, HAT1, HCM1, HDA1, HEM3, HET1, HEX1, HFL2, HGT1, HGT13, HGT14, HGT18, HGT19, HGT4, HGT5, HGT7,
HHF1, HHF22, HHO1, HHT1, HHT2, HHT21, HIR1, HIS1, HMO1, HMX1, HOF1, HOS3, HSK3, HSM3, HSP104, HSP31, HST1, HST3, HTA1, HTA2, HTA3, HTB1, HWP2, IDH1, IDH2,
IFE1, IFF9, IFR2, IFU5, INN1, INP51, INT1, IQG1, IRA2, IRE1, IRR1, IST2, ISU1, ISW2, JEM1, KAR3, KAR9, KEX2, KIN2, KIN3, KIP1, KIP2, KIP3, KIP4, KIS1,
KNS1, KRE6, KRE9, KTR4, LAP3, LAP4, LEA1, LEM3, LRG1, LRO1, LTE1, LYS12, LYS14, MAE1, MAF1, MBP1, MCA1, MCD1, MCM1, MCM2, MCM3, MCM6, MDG1, MDL1, MDM34,
MED10, MED14, MED18, MED20, MED3, MEP2, MET18, MET28, MET4, MFG1, MIG1, MIH1, MLC1, MLP1, MNL1, MNN11, MNN12, MNN13, MNN23, MNN4, MNT2, MOB1, MODF, MON2, MP65,
MPH1, MPS1, MRR1, MRS4, MSB1, MSB2, MSH6, MSN4, MSS4, MTM1, MYO1, NAT4, NBP2, NBP35, NCE102, NDT80, NHP6A, NHX1, NIT2, NOP15, NPL6, NPR2, NRM1, NRP1, NTH1,
NUF2, NUP85, OPI1, OPT1, OPT6, OST1, OXR1, PAN3, PCL1, PCL5, PDI1, PDK2, PDR16, PDR17, PDR6, PDS5, PFK26, PGA10, PGA17, PGA34, PGA38, PGA4, PGA48, PGA52, PGA58,
PGA6, PGA7, PHM7, PHO91, PHR2, PIL1, PIR1, PKH2, PKH3, PLB3, PLB5, PLC2, PLD1, PMC1, PMI1, PMS1, PMT1, PMT2, POL30, PPZ1, PRB1, PRC2, PRC3, PRI2, PRK1,
PRN1, PRP3, PSF1, PST1, PST3, PSY2, PTC8, PTP1, PTR22, PZF1, RAC1, RAD54, RAD9, RAX2, RBE1, RBF1, RBR1, RBT4, RCH1, REG1, REP1, RFG1, RGA2, RGD1, RGS2,
RHD3, RHO3, RIB1, RIB3, RIB4, RIB5, RIM1, RIM101, RIM15, RKI1, RLM1, RMS1, RNH1, RNH35, RNR1, RNR21, ROD1, ROT1, RRD1, RSP5, RSR1, RTA3, RTF1, RTG3, RTS1,
RVS162, SAC6, SAL6, SAP9, SAP99, SCW11, SDC1, SEC14, SEC15, SEC2, SEC21, SEC22, SEC24, SEC3, SEC34, SEC61, SEC72, SEF1, SEF2, SEH1, SET3, SGE1, SGS1, SHE9, SIM1,
SIP5, SIT1, SIZ1, SKN2, KER1, SLN1, SLY41, SMC2, SMC4, SMC5, SMF12, SMP3, SNF2, SNF5, SNF7, SNG3, SNG4, SNL1, SNM1, SNT1, SNX4, SOD2, SOD4, SOU1, SOU2,
SPC3, SPC34, SPC98, SPS20, SRD1, SRR1, SSK2, SSN6, STB3, STP1, STP2, SUB2, SUR7, SUT1, SWC4, SWD1, SWE1, SWI1, SWI4, SWR1, SYG1, SYN8, TAC1, TAF14, TAF145,
TAF19, TAF60, TBF1, TEA1, TEM1, TEN1, TERT, TFC4, TFS1, TIP41, TOP1, TOP2, TOS1, TOS4, TPD3, TPK2, TPO3, TRA1, TRR1, TUB4, TUS1, UBC8, UGA11, USO1, USO5,
VAC7, VAN1, VCX1, VPS13, VPS15, VPS24, VPS36, VPS4, VPS41, VPS51, VPS70, WAR1, WH11, WHI3, WOR4, WSC2, WSC4, XOG1, YBL053, YCF1, YCP4, YCS4, YDC1, YMX6, YPS7,
YPT72, YSA1, YVC1, ZCF1, ZCF13, ZCF15, ZCF20, ZCF27, ZCF28, ZCF29, ZCF8, ZDS1, ZWF1, CR_01860W_A

Microarray analysis - WT vs TF Deletion (indirect evidence; PMID 21843869). Strain SN250. Condition: Cells were inoculated into YPD (OD600=10⁻⁴), grown overnight, then diluted to OD600 0.01 in low iron media, incubated at 30°C for 5–6 hours, and harvested at OD600 0.5–0.6. Transcription factor gene deletion. Genes negatively regulated (1158):
AAP1, AAT22, ABD1, ABZ1, ACC1, ACH1, ACP12, ACS1, ACS2, ADE12, ADE13, ADE2, ADE4, ADE5,7, ADE6, ADH4, ADK1, ADO1, AFG3, VIP1, AHA1, AHR1, AIP2, ALD5, ALD6,
ALG9, ALI1, ALK2, ALK8, ALT1, AMO2, ANT1, APS3, APT1, ARC1, ARG2, ARG3, ARO1, ARO10, ARO3, ARO4, ARO7, ARO8, ARV1, ASG7, ASN1, ATC1, ATO1, ATO2, ATO5,
BAS1, BAT22, BMT6, BNA4, BTA1, BTS1, BUD23, C1_00100C_A, C1_00200C_A, C1_00450C_A, C1_00460W_A, C1_00470C_A, C1_00510W_A, C1_00830W_A, GEM1, C1_01010W_A, C1_01190C_A, C1_01580W_A, C1_01680C_A, C1_01750W_A, C1_01910W_A, C1_02020W_A, C1_02030C_A, C1_02040C_A, C1_02270C_A,
C1_02430C_A, C1_02490C_A, C1_02650W_A, MNN43, C1_02760W_A, C1_03270W_A, C1_03280W_A, C1_03440C_A, C1_03510C_A, C1_03540C_A, C1_03870C_A, C1_03940W_A, C1_04030W_A, C1_04370C_A, C1_04430C_A, C1_04530C_A, C1_05180C_A, C1_05210C_A, C1_05270C_A, C1_05400C_A, C1_05490C_A, C1_05610W_A, C1_05630C_A, C1_05890W_A, C1_05900W_A,
C1_05990C_A, C1_06000W_A, QCR10, C1_06070W_A, C1_06160W_A, C1_06190C_A, C1_06200W_A, C1_06220C_A, C1_06360W_A, C1_06510C_A, C1_06560W_A, KIN28, C1_06840C_A, C1_07060C_A, C1_07160C_A, C1_07390W_A, C1_07650W_A, C1_07820W_A, ECO1, C1_07840W_A, NUO4, C1_08240C_A, C1_08470W_A, C1_08690W_A, C1_08780W_A,
C1_08900W_A, C1_08920W_A, C1_09210C_A, C1_09240C_A, C1_09320C_A, C1_09470C_A, C1_09500W_A, C1_09570W_A, C1_09750W_A, C1_09770W_A, C1_09780C_A, C1_09930W_A, C1_09980C_A, C1_10620W_A, C1_10630C_A, C1_10730W_A, C1_10840C_A, C1_11010C_A, C1_11050W_A, C1_11100W_A, C1_11110C_A, C1_11120C_A, C1_11160C_A, C1_11320C_A, C1_11530C_A,
C1_11570W_A, C1_11580W_A, CIS312, C1_11860W_A, C1_11970C_A, C1_12060C_A, C1_12170C_A, C1_12240C_A, C1_12610W_A, MMS2, C1_12700W_A, C1_12860C_A, C1_12930C_A, C1_13030C_A, C1_13060C_A, C1_13190W_A, C1_13290W_A, C1_13720W_A, C1_14090W_A, C1_14160W_A, C1_14470W_A, C1_14480W_A, CIS301, C2_00310W_A, C2_00320W_A,
C2_00400C_A, C2_00540W_A, C2_00550W_A, C2_00600C_A, C2_00700W_A, C2_00760C_A, C2_00820W_A, C2_00880W_A, C2_01030W_A, C2_01070W_A, C2_01160W_A, C2_01230W_A, C2_01450C_A, C2_01510C_A, C2_01570W_A, C2_01630W_A, C2_01660C_A, C2_01860C_A, C2_01920C_A, C2_02020W_A, C2_02270C_A, C2_02280W_A, C2_02290C_A, C2_02310W_A, C2_02570W_A,
C2_02580W_A, C2_02650C_A, C2_02700C_A, C2_02750C_A, C2_02820C_A, ERI1, C2_02930C_A, C2_02960C_A, C2_03150C_A, C2_03290W_A, C2_03410W_A, C2_03420C_A, C2_03460C_A, C2_03530W_A, C2_03560C_A, C2_03700W_A, C2_03830W_A, C2_03950W_A, C2_03970W_A, C2_04160W_A, C2_04180C_A, C2_04300C_A, C2_04380C_A, CIS303, C2_04430W_A,
C2_04440W_A, C2_04450W_A, C2_04790C_A, C2_04820W_A, C2_04830W_A, C2_04960C_A, C2_05300C_A, C2_05350C_A, C2_05480C_A, C2_05510C_A, ECS2, C2_05570C_A, C2_05670C_A, C2_05860C_A, C2_05960C_A, C2_06030W_A, C2_06080C_A, C2_06140C_A, C2_06270W_A, CIS302, C2_06790W_A, C2_06890C_A, C2_06950C_A, C2_07020C_A, C2_07030C_A,
C2_07190C_A, C2_07220W_A, C2_07240C_A, C2_07270W_A, C2_07280W_A, C2_07360W_A, C2_07430C_A, NAM8, C2_07540W_A, C2_07550W_A, C2_07580W_A, C2_07610C_A, C2_07680W_A, C2_07700C_A, C2_07710W_A, C2_07800W_A, C2_07840W_A, C2_07980W_A, C2_08100W_A, C2_08180C_A, C2_08390W_A, C2_08510W_A, C2_08540C_A, C2_08850C_A, C2_09030W_A,
C2_09510C_A, C2_09620W_A, C2_09650W_A, C2_09670C_A, COE1, C2_09800C_A, C2_09810C_A, C2_09860C_A, C2_10020C_A, C2_10130W_A, C2_10160W_A, C2_10320C_A, C2_10670W_A, C3_00340W_A, C3_00400C_A, C3_00420W_A, C3_00440W_A, C3_00450C_A, C3_00640W_A, C3_00840C_A, C3_00890C_A, NDU1, C3_01050C_A, C3_01230C_A, C3_01340W_A,
C3_01420C_A, C3_01520C_A, C3_01610W_A, C3_01780C_A, C3_01850W_A, C3_01900C_A, C3_01950C_A, C3_01970C_A, C3_02030W_A, C3_02040C_A, C3_02060W_A, C3_02180C_A, C3_02190C_A, C3_02620C_A, NSG2, C3_02840W_A, C3_02880W_A, C3_02890C_A, C3_02900W_A, C3_02930W_A, C3_02990C_A, C3_03000W_A, C3_03130C_A, C3_03190C_A, C3_03200C_A,
C3_03210W_A, MSL5, C3_03310C_A, C3_03460C_A, C3_03470W_A, PHB12, C3_03830W_A, C3_03980C_A, QCR6, C3_04100W_A, C3_04120C_A, C3_04460W_A, C3_04620C_A, C3_04790W_A, C3_04800C_A, C3_04810C_A, C3_04870W_A, C3_05020W_A, C3_05280C_A, C3_05760W_A, C3_05840W_A, C3_05940C_A, C3_05950W_A, C3_06050C_A, C3_06260C_A,
C3_06270C_A, C3_06400C_A, C3_06530W_A, C3_06800C_A, C3_06970W_A, C3_07120W_A, C3_07130W_A, C3_07390C_A, C3_07400W_A, C3_07420W_A, C3_07430W_A, C3_07490W_A, C3_07550C_A, C3_07580W_A, C3_07850W_A, C4_00060W_A, C4_00080C_A, C4_00290C_A, C4_00320C_A, C4_00330C_A, MMM1, C4_00610W_A, C4_00660W_A, C4_00690C_A, C4_00700C_A,
C4_00710W_A, C4_00880W_A, C4_01090C_A, C4_01140C_A, C4_01240C_A, C4_01760W_A, C4_01800W_A, C4_01840C_A, C4_01860C_A, C4_01930C_A, C4_01970W_A, C4_02040W_A, C4_02080W_A, C4_02150C_A, C4_02170C_A, C4_02200C_A, C4_02210W_A, C4_02260C_A, C4_02660W_A, C4_02770C_A, C4_02780W_A, C4_02880C_A, C4_02930W_A, MGM1, C4_03400W_A,
C4_03410W_A, C4_03530W_A, C4_03720C_A, C4_03750C_A, C4_04090C_A, C4_04130W_A, C4_04160W_A, C4_04180C_A, C4_04330C_A, OMA1, C4_04600C_A, C4_04650W_A, C4_04720W_A, C4_04810C_A, C4_04970C_A, C4_05350W_A, C4_05640C_A, C4_05650W_A, C4_05850C_A, C4_05860W_A, C4_05870C_A, C4_06280C_A, C4_06360C_A, C4_06430C_A, C4_06640C_A,
C4_06670W_A, C4_06850C_A, C4_06860C_A, C4_07000W_A, C4_07020C_A, C5_00130C_A, C5_00170W_A, C5_00250C_A, C5_00260W_A, C5_00280C_A, C5_00320W_A, C5_00600C_A, C5_00620W_A, C5_00750C_A, C5_00850C_A, SET5, C5_01070C_A, C5_01090C_A, PPR4, C5_01190W_A, C5_01490C_A, RIB2, C5_01960C_A, C5_01980C_A, C5_02010C_A,
C5_02040W_A, C5_02210W_A, BUD32, C5_02520W_A, C5_02820C_A, C5_02920W_A, C5_03040W_A, C5_03290C_A, C5_03530C_A, C5_03650C_A, C5_03730W_A, C5_03870C_A, C5_04150C_A, C5_04170W_A, C5_04180W_A, C5_04290C_A, C5_04300C_A, C5_04310W_A, C5_04390C_A, C5_04420W_A, C5_04530W_A, C5_04610W_A, C5_04620C_A, C5_04720C_A, C5_04770W_A,
C5_04910W_A, C5_04920C_A, C5_04940W_A, C5_04950C_A, C5_04990W_A, C5_05150C_A, COR1, C5_05250C_A, C5_05440C_A, C6_00190W_A, NUO3, C6_00210W_A, C6_00380C_A, C6_00390W_A, C6_00550W_A, C6_00640C_A, C6_00690W_A, C6_00900C_A, C6_00920W_A, C6_00980C_A, AEP1, C6_01090C_A, C6_01400W_A, C6_01420C_A, C6_01810W_A,
C6_01870C_A, C6_01950C_A, C6_01980C_A, C6_02110W_A, C6_02150C_A, C6_02180W_A, C6_02250W_A, C6_02370C_A, C6_02380W_A, C6_02410W_A, C6_02420W_A, C6_02450W_A, C6_02460C_A, C6_02800W_A, C6_02880W_A, C6_02980C_A, C6_03090W_A, C6_03240W_A, C6_03280W_A, C6_03310W_A, C6_03440W_A, C6_03460W_A, C6_03600C_A, C6_03620C_A, C6_03730C_A,
C6_03780C_A, C6_03880W_A, C6_03960W_A, C6_04180W_A, C6_04230W_A, C6_04250W_A, C6_04260C_A, C6_04410C_A, C6_04450W_A, C6_04510C_A, C6_04530C_A, C6_04550C_A, C7_00040C_A, C7_00210C_A, C7_00240W_A, C7_00330C_A, C7_00450C_A, C7_00460W_A, C7_00580C_A, C7_00600C_A, C7_00770W_A, C7_01020C_A, C7_01150W_A, C7_01160C_A, C7_01210C_A,
C7_01270C_A, C7_01280C_A, C7_01480W_A, C7_01570C_A, C7_01600W_A, C7_01610W_A, C7_01880C_A, C7_01990C_A, C7_02010C_A, C7_02420C_A, C7_02480W_A, EPT1, C7_02850W_A, C7_02920W_A, C7_03150W_A, C7_03240W_A, C7_03470W_A, C7_03580C_A, C7_03640C_A, C7_03650W_A, C7_03680W_A, C7_03690W_A, C7_03970C_A, C7_03990C_A, C7_04000W_A,
C7_04070C_A, C7_04090C_A, C7_04150W_A, C7_04160W_A, C7_04210C_A, C7_04310C_A, CAM1-1, CAR2, CAT1, CAT2, CCS1, CCT2, CCT7, CCT8, CDC23, CDC55, CDC60, CDR11, CDS1, CGR1, CHA1, CIP1, CIT1, CLG1, COQ3,
COQ6, COX11, COX13, COX15, COX19, COX4, COX5, COX6, COX7, COX8, COX9, CRG1, CRP1, CR_00220W_A, CR_00290W_A, CR_00370W_A, CR_00430C_A, CR_00490W_A, CR_00570W_A, CR_00650W_A, CR_00660W_A, CR_00670C_A, CR_00870C_A, CR_01220W_A, CR_01370C_A,
CR_01550C_A, CR_01570W_A, CR_01710W_A, CR_01810C_A, BIO4, CR_02550C_A, CR_02570C_A, CR_02690W_A, CR_02890C_A, CR_02940C_A, DOM34, CR_03110W_A, CR_03120W_A, CR_03130W_A, CR_03230W_A, CR_03300C_A, CR_03350C_A, CR_03400W_A, CR_03510W_A, CR_03530W_A, CR_03660C_A, CR_03740C_A, CR_03840C_A, CR_03860C_A, CR_03950W_A,
CR_04120C_A, CR_04140W_A, CR_04150W_A, RON1, CR_04280C_A, CR_04300W_A, CR_04350C_A, CR_04500C_A, CR_04600W_A, CR_04620C_A, CR_04680C_A, CR_04820W_A, CR_04870C_A, CR_04920W_A, CR_05130C_A, CIS304, CR_05200C_A, CR_05440W_A, CR_05450C_A, CR_05480W_A, CR_05560W_A, MDM36, CR_06290C_A, YBH3, CR_07020W_A,
CR_07200W_A, CR_07320C_A, CR_07370W_A, CR_07660C_A, CR_07680C_A, CR_07700W_A, CR_08000C_A, CR_08050C_A, CR_08280W_A, CR_08610W_A, CR_08650C_A, CR_08670C_A, CR_09310W_A, CR_09530C_A, CR_09560C_A, CR_09570W_A, CR_09620C_A, CR_09750C_A, CR_09830W_A, CR_09940W_A, CR_10000C_A, CR_10140W_A, CR_10200W_A, CR_10280W_A, CR_10400W_A,
CR_10510W_A, CR_10530W_A, CR_10600C_A, CR_10760C_A, CSH1, CSO99, CSP1, CSP2, CTF18, CTN1, CUP1, CYB2, CYB5, CYC1, CYC3, CYM1, CYS3, CYT1, CYT2, DAL1, DAO2, DAP1, DBP5, DCR1, DLD1,
DLH1, DOG1, DPP3, DPS1-1, DRG1, DTD2, DUG3, DUR3, DUR7, EBP1, ECE1, ECM17, ECM18, ECM29, EFH1, ELP3, ENA21, ERG10, ERG12, ERG25, ERG28, ERG8, ERV1, EXG2, FAA4,
FAD2, FAD3, FAS1, FAS2, FCA1, FCY24, FESUR1, FET33, FGR15, FGR28, FGR51, FIG1, FMA1, FMO1, FMO2, FOL1, FPG1, FRP3, FRP5, FRS1, FTH2, FUM11, FUR1, FUS1, GCD11,
GCD2, GCN20, GCN3, GCV1, GCV2, GCV3, GEF2, GIR2, GIT1, GIT2, GIT4, GLN4, GLO2, GLT1, GNA1, GPD2, GPI19, GPI7, GPT1, GPX2, GST3, GUA1, GUP1, GUS1, GUT1,
GYP7, HAL21, HAL22, HBR3, HEM13, HEM14, HEM15, HEM2, HEM4, HGH1, HGT17, HGT9, HIS4, HMI1, HOL2, HOM2, HPD1, HPT1, HRQ2, HSP60, HSP90, HTS1, HWP1, HYU1, IAH1,
ICL1, IDI1, IDP2, IFA14, IFA4, IFD6, IFF6, IFF8, IFG3, IFM1, IFM3, IHD1, ILV1, ILV2, ILV5, IMP1, IMP2, IRO1, ISA2, ISC1, JEN2, KGD1, KGD2, KRS1, KSR1,
LAB5, LAC1, LAT1, LCB2, LCB4, LEU2, LEU4, LEU42, LEU5, LIG1, LIP7, LIP8, LKH1, LYS21, LYS4, LYS9, MAK16, MAK32, MAM33, MAS1, MAS2, MBF1, MCI4, MCR1, MCU1,
MDH1, MDM10, MDR1, MDS3, MED1, MEF2, MET1, MET10, MET16, MET2, MET3, MET6, MEU1, MGE1, MGM101, MIA40, MIM1, MIR1, MIS12, MKC1, MLS1, MNN1, MNN14, MNN15, MNN21,
MNT4, C5_01700W_A, MPT5, MRP20, MRP7, MRPL10, MRPL19, MRPL27, MRPL3, MRPL33, MRPL37, MRPL40, MRPL6, MRPL8, MRPS9, MRS7, MRV1, MRV3, MRV6, MSF1, MSM1, MSS51, MST1, MTG2, MTLALPHA1,
MUM2, MUQ1, MVD, NAG3, NAM2, NAP1, NAR1, NAT5, NCE103, NDH51, NEP1, NIT3, NOP4, NOP6, NOT3, NOT4, NPR1, NUC2, NUO1, NUO2, OCA1, OFR1, OLE1, OLE2, OPT4,
OPT5, OPT8, ORM1, OSM2, OYE22, OYE23, OYE32, PAM16, PAM18, PAN6, PAPALPHA, PDB1, PDC2, PDX1, PDX3, PEP7, PES1, PET9, PEX19, PEX2, PEX4, PEX5, PEX6, PEX7, PGA12,
PGA13, PGA16, PGA26, PGA27, PGA44, PGA45, PGA46, PGA61, PHA2, PHB1, PHB2, PHO114, PHO13, PHO8, PHO84, PHO89, PLB1, POL3, PPE1, PPT1, PRA1, PRE1, PRE2, PRM9, PRN2,
PRN4, PRO2, PRO3, PRT1, PSD2, PTC2, PTC5, PTP3, PUS4, PUS7, PUT4, PYC2, QCR2, QCR7, QCR8, QCR9, QDR2, RAD14, RAD16, RAD51, RAD7, RAM1, RBK1, RBT1, RCA1,
RCE1, REX3, RFX2, RGD3, RHO1, RIA1, RIM13, RIP1, RNR22, RPL4B, RPN3, RPN6, RPO21, RPT1, RPT5, RRP15, RRS1, RSM22, RTT109, SAM2, SAM4, SAP3, SAP5, SBA1, SCO1,
SCS7, SDH1, SDS22, SER1, SER2, SER33, SFH5, SFT2, SGT2, SHM2, SHY1, SIK1, SIT4, SLC1, SLD1, SLP2, SMP2, SNO1, SNQ2, SNZ1, SOD1, SOG2, SPE1, SPO22, SPO75,
SRP101, SRP40, SSA2, SSC1, SST2, STB5, STD1, STE11, SUI2, SUL2, SVF1, TAZ1, TCP1, TEF4, TEP1, TES1, TES15, THI20, THI6, THR1, THR4, TIF, TIF11, TIM10, TIM12,
TIM17, TIM22, TIM23, TIM44, TIM54, TIM8, TIM9, TOM20, TOM22, TOM40, TOM7, TOM70, TPO4, TPT1, TRM1, TRP1, TRP2, TRP3, TRP4, TRP5, TUF1, UBA4, UBP6, UGA6, UGP1,
URA3, URA4, URA5, USO6, UTR2, VAS1, VPH2, VPS1, VPS22, VRP1, VTC3, WOR1, XYL2, YBN5, YDJ1, YFH1, YHB1, YHB5, YHM1, YKU80, YMC1, YMC2, YME1, YML6, YNK1,
YPT31, YTH1, ZCF2, ZCF22, ZCF26, C1_13530W_A, C4_06320C_A, CR_05040W_A

RNA-seq analysis - WT vs TF Deletion (indirect evidence; PMID 35107339). Strain pcz1. Condition: Grown overnight in a complete minimal medium minus uridine (CM-U) at 25°C. The cultures were treated with 4 μM of calcium ionophore A23187. After 30 min of treatment, cells were harvested and frozen in RNAlater. Transcription factor gene deletion. Genes negatively regulated (398):
ACB1, ACF2, ADK1, ALA1, ALG11, ALG2, ALS1, ALS2, ALS4, ALS5, ALS6, ALS9, ANB1, APA2, ARC18, ARD, ARP4, ATC1, ATG15, ATO5, ATP6, ATP9, AYR2, BMT4, BMT6,
BRG1, C1_00030C_A, C1_02030C_A, C1_03910C_A, C1_06190C_A, C1_07220W_A, C1_07630W_A, C1_08350C_A, C1_08820C_A, C1_11260C_A, C1_11320C_A, C1_12370W_A, C1_12910W_A, C1_14630C_A, C2_00540W_A, C2_01870C_A, C2_02420C_A, ERI1, C2_04610C_A, C2_04830W_A, C2_06430C_A, C2_06570C_A, C2_07580W_A, C2_08330W_A, C2_10000C_A,
C2_10330C_A, C2_10730W_A, C3_00050C_A, C3_00360W_A, C3_00510W_A, C3_01120W_A, C4_00060W_A, C4_01290W_A, C4_01300W_A, C4_01340W_A, C4_01580C_A, C4_02580W_A, C4_03090W_A, C4_03530W_A, C4_05400C_A, C4_05870C_A, C5_02140C_A, C5_05150C_A, C5_05510C_A, C6_00080C_A, C6_00090W_A, C6_00120W_A, C6_00170C_A, C6_00190W_A, NUO3,
C6_00210W_A, C6_00220C_A, C6_00230W_A, C6_00240C_A, C6_00250W_A, C6_00260W_A, C6_00270W_A, C6_00290W_A, C6_00310W_A, C6_00360C_A, C6_00380C_A, C6_00390W_A, C6_00400C_A, C6_00430C_A, C6_00490W_A, C6_00500C_A, C6_00520W_A, SME1, C6_00540W_A, C6_00550W_A, C6_00560W_A, C6_00630W_A, C6_00640C_A, C6_00660C_A, C6_00680C_A,
